Pathway figure: Camptothecin Encapsulated in Beta-Cyclodextrin-EDTA-Fe3O4 Nanoparticles Induce Metabolic Reprogramming Repair in HT29 Cancer Cells through Epigenetic Modulation: A Bioinformatics Approach
Paper: Camptothecin Encapsulated in β-Cyclodextrin-EDTA-Fe3O4 Nanoparticles Induce Metabolic Reprogramming Repair in HT29 Cancer Cells through Epigenetic Modulation: A Bioinformatics Approach. Aisha Farhana, et al. Nanomaterials (Basel). 2021 Dec;11(12):3163. PMC8705212, F4
Possible Homo sapiens genes, matched automatically to the figure's text: TIGAR, G6PD, FH, ACLY, CHIA, TKT, PAICS, PPAT, GART, PYCR2

Caption: Visualization of significant genes from CPT-CEF-treated colon cancer cells in the cancer metabolic reprogramming pathway. The pathway was extracted from the WikiPathways database, whereas significant genes obtained from the dataset were highlighted in orange. Red arrows indicate downregulation through the action of CPT-CEF.
